1-(4Z,7Z,10Z,13Z,16Z,19Z-docosahexaenoyl)-glycerol + H2O = (4Z,7Z,10Z,13Z,16Z,19Z)-docosahexaenoate + glycerol + H(+)
Rhea reaction RHEA:58092

Left side:
- 1-(4Z,7Z,10Z,13Z,16Z,19Z-docosahexaenoyl)-glycerol [1-(all-cis-docosa-4,7,10,13,16,19-hexaenoyl)-glycerol]: CHEBI:142500; formula C25H38O4, charge 0; SMILES CC/C=C\C/C=C\C/C=C\C/C=C\C/C=C\C/C=C\CCC(=O)OCC(O)CO
- H2O [water]: CHEBI:15377; formula H2O, charge 0; SMILES O
Right side:
- (4Z,7Z,10Z,13Z,16Z,19Z)-docosahexaenoate: CHEBI:77016; formula C22H31O2, charge -1; SMILES CC/C=C\C/C=C\C/C=C\C/C=C\C/C=C\C/C=C\CCC(=O)[O-]
- glycerol: CHEBI:17754; formula C3H8O3, charge 0; SMILES OCC(O)CO
- H(+) [hydron]: CHEBI:15378; formula H, charge 1; SMILES [H+]
Reaction SMILES (left to right): CC/C=C\C/C=C\C/C=C\C/C=C\C/C=C\C/C=C\CCC(=O)OCC(O)CO.[H]O[H]>>CC/C=C\C/C=C\C/C=C\C/C=C\C/C=C\C/C=C\CCC(=O)[O-].OCC(O)CO.[H+]
Status: approved, chemically balanced.
Gene Ontology function: GO:0047372 monoacylglycerol lipase activity
Specific form of: a 1-acylglycerol + H2O = glycerol + a fatty acid + H(+) (RHEA:34019)

Literature: PMID:30237167
